(GalNAc)2 (GlcA)1 (S)2
KEGG glycan G12336

Properties
Mass: 760.7
Composition: (GalNAc)2 (GlcA)1 (S)2

Pathways
Glycosaminoglycan degradation (map00531)
Metabolic pathways (map01100)

Modules
Dermatan sulfate degradation (M00076)
Chondroitin sulfate degradation (M00077)
